An enzyme

Reaction:
  perillyl alcohol + NAD+ = perillyl aldehyde + NADH + H+

Reactions in KEGG:
  (-)-Perillyl alcohol + NAD+ <=> Perillyl aldehyde + NADH + H+ (R03945)

Substrates:
  perillyl alcohol; NAD+

Products:
  perillyl aldehyde; NADH; H+

Pathways:
  Limonene and pinene degradation (map00903)

The enzyme described above: perillyl-alcohol dehydrogenase
EC 1.1.1.144
Class: Oxidoreductases > Acting on the CH-OH group of donors > With NAD+ or NADP+ as acceptor
Systematic name: perillyl-alcohol:NAD+ oxidoreductase
Also called: perillyl alcohol dehydrogenase

Comment:
  Oxidizes a number of primary alcohols with the alcohol group allylic to an endocyclic double bond and a 6-membered ring, either aromatic or hydroaromatic.

Orthologs:
  limonene hydroxylase (K14732)

History:
  EC 1.1.1.144 created 1972

References:
  Ballal NR et al. Perillyl alcohol dehydrogenase from a soil pseudomonad. Biochem Biophys Res Commun 23:473-8 (1966) PMID:4289759
